MNXR196301: R544-RXN.c

Reaction: (1R,4R)-5-oxo-1,2-campholide = H(+) + [(1R)-2,2,3-trimethyl-5-oxocyclopent-3-en-1-yl]acetate
Mass and charge balanced.
Compounds:
- (1R,4R)-5-oxo-1,2-campholide (MNXM1371518; chebi:18130), C10H14O3, charge 0, SMILES CC1(C)[C@H]2CC(=O)O[C@]1(C)CC2=O
- H(+) (MNXM1; mnx:PROTON), H, charge 1, SMILES [H+]
- [(1R)-2,2,3-trimethyl-5-oxocyclopent-3-en-1-yl]acetate (MNXM731571; chebi:64815), C10H13O3, charge -1, SMILES CC1=CC(=O)[C@H](CC(=O)[O-])C1(C)C
EC numbers: 1.14.14.108 (2,5-diketocamphane 1,2-monooxygenase)

The same reaction in each source database:
- KEGG R10022: 5-Oxo-1,2-campholide <=> [(1R)-2,2,3-Trimethyl-5-oxocyclopent-3-enyl]acetate
- MetaCyc R544-RXN: (1R,4R)-5-oxo-1,2-campholide => H+ + [(1R)-2,2,3-trimethyl-5-oxocyclopent-3-en-1-yl]acetate
- Rhea 33923: (1R,4R)-5-oxo-1,2-campholide = [(1R)-2,2,3-trimethyl-5-oxocyclopent-3-en-1-yl]acetate + H(+)
- ModelSEED rxn20740 (R544-RXN.c): 5-Oxo-1,2-campholide = H+ + 2-Oxo-delta3-4,5,5-trimethylcyclopentenylacetate
